A biosynthetic gene cluster
Organism: Avibacterium paragallinarum (NCBI taxon 728)
Biosynthetic class: saccharide
Locus: FJ965540.1
Annotation: completeness unknown, quality questionable.

Genes, in cluster order
- acbE (ACY25500.1): AcbE
- acbD (ACY25501.1): AcbD. predicted role: biosynthetic, additional; domains Glycos_transf_2
- acbG (ACY25502.1): AcbG
- acbH (ACY25503.1): AcbH
- acbC (ACY25504.1): AcbC. predicted role: biosynthetic, additional
- acbB (ACY25505.1): AcbB. predicted role: biosynthetic, additional; domains Glycos_transf_2

References: PMID 20362405

This cluster makes capsular polysaccharide (MIBiG BGC0000754).

Compounds
- capsular polysaccharide